MNXR205707: reaction in the MetaNetX namespace

Reaction: maltose [side 1] = maltose [side 2]
Mass and charge balanced. Transport between compartments.

The same reaction in each source database:
- VMH HMR_8588: Maltose [cytosol] => Maltose [lysosome]
- VMH MALTt1r: Maltose [extracellular] => Maltose [cytosol]
- VMH MALTtex: Maltose [extracellular] => Maltose [periplasm]
